A human disease entry

## Genes
  CTSC (cathepsin C)

## Pathways
  Lysosome (hsa04142)
  Apoptosis (hsa04210)

Name of this disease: Papillon-Lefevre syndrome
KEGG disease H00274
Category: Inherited metabolic disorder, Lysosomal disease

Papillon-Lefevre syndrome (PLS) is an autosomal recessive disorder caused by deficiency of cathepsin C, a lysosomal cysteine proteinase that functions by removing dipeptides from the amino termini of its substrates. The disease is characterized by palmoplantar keratoderma and juvenile periodontitis.

## Parent group
  Lysosomal cysteine protease deficiencies
  Lysosomal storage disease

## Classification
  Human diseases in ICD-11 classification > 05 Endocrine, nutritional or metabolic diseases > Metabolic disorders > Inborn errors of metabolism > 5C56  Lysosomal diseases
  Human diseases in ICD-11 classification > 14 Diseases of the skin > Genetic and developmental disorders affecting the skin > EC20  Genetic disorders of keratinisation

## Cross-references
  ICD-11: 5C56.Y EC20.30
  ICD-10: Q82.8
  MeSH: D010214
  OMIM: 245000

## References
  Almuneef M et al. Pyogenic liver abscess and Papillon-Lefevre syndrome: not a rare association. Pediatrics 111:e85-8 (2003) doi:10.1542/peds.111.1.e85
  Nakajima K et al. Papillon-Lefevre syndrome and malignant melanoma. A high incidence of melanoma development in Japanese palmoplantar keratoderma patients. Dermatology 217:58-62 (2008) doi:10.1159/000124340
  Neufeld EF. Lysosomal storage diseases. Annu Rev Biochem 60:257-80 (1991) PMID:1883197
